# RPGR-RPGRIP1L complex

Organism: Homo sapiens
Source: CORUM
Cell line: HEK293T cells
Purification: coimmunoprecipitation
Reference: PMID 33808286

The human RPGR gene consists of at least 22 exons encoding three major transcript isoforms: RPGR-ex1-19, RPGR-skip14/15, and RPGR-ORF15. RPGR-ex1-19 is the widely expressed full-length isoform of RPGR which includes all exons from 1 through 19, whereas RPGR-skip14/15 is generated by the alternative splicing of exons 14 and 15. Notably, skipping of exons 14 and 15 during splicing leads to an in-frame deletion in RPGR transcripts. In contrast to the full-length isoform RPGR-ex1-19, the isoform RPGR-skip14/15 does not form a complex with RPGRIP1L.

Subunits (2):
- RPGR (retinitis pigmentosa GTPase regulator): X-linked retinitis pigmentosa GTPase regulator
- RPGRIP1L (RPGRIP1 like): Protein fantom

Functions: cilium; visual perception
